Organism: Drosophila melanogaster

Receptors in cell-cell communication lists:
- Bsg: listed by FlyPhoneDB2; other; high rank; annotation

Ligand: Manf
Protein name: Mesencephalic astrocyte-derived neurotrophic factor homolog